Curated chemical-gene interactions, Comparative Toxicogenomics Database
Organism: organism not stated

The compound results in decreased activity of protein:
- SLC16A1 (PMID 20695846)

Interactions in context:
- the compound results in decreased activity of [SLC16A7 protein binds to BSG protein] (PMID 20695846, 25437897)
- EMB protein affects the reaction [the compound results in decreased activity of SLC16A7 protein] (PMID 20695846)
- the compound binds to and results in decreased activity of SLC16A1 protein (PMID 25437897)

Compound: AR C155858 (MeSH C546977)
